Type: protein
Organism: Homo sapiens

Curated causal relations that act on it:
NMB (Neuromedin-B) up-regulates [this protein] by binding.
  Evidence (PMID 11313903; Homo sapiens, prostate gland cancer cell, lung cancer cell): These neuropeptides, including gastrin-releasing peptide, neuromedin b, neurotensin, gastrin, cholecystokinin and arginine vasopressin bind seven transmembrane-spanning receptors that couple to heterotrimeric g proteins.

Neuromedin B (small molecule) up-regulates the activity of [this protein] by chemical activation.
  Evidence (PMID 31160049; Homo sapiens, HEK-293A cell; Ligand-GPCR dataset): Here we systematically quantified ligand-induced interactions between 148 GPCRs and all 11 unique G alpha subunit C-termini. For each receptor, we probed chimeric G alpha subunit activation via a transforming growth factor-alpha (TGF alpha) shedding response in HEK293 cells lacking endogenous Gq/11- and G12/13- signaling.   We defined positive coupling if any member of the subfamily scored LogRAi ≥ -1 and negative coupling if all of the members scored LogRAi < -1 (Figure 3A-B). ROC analysis gives AUC = 0.78 (Figure S4A) when considering high-confidence known coupling data and suggested a threshold of LogRAi ≥ -1.0 for defining true couplings.   The score associated to this interaction has a LogRAi ≥ -1.0.

Regulated entity: NMBR
Identifier: P28336
Protein name: Neuromedin-B receptor